Hydrogen sulfide biosynthesis in Methylorubrum populi (strain ATCC BAA-705 / NCIMB 13946 / BJ001) (Methylobacterium populi)

Class: Sulfur metabolism

Sub-pathway: sulfite from sulfate
Step 1 of 3: Sulfate adenylyltransferase subunit 2, gene cysD (Mpop_2191), UniProt B1Z7C1, EC 2.7.7.4
  sulfate + ATP + H(+) = adenosine 5'-phosphosulfate + diphosphate [RHEA:18133]
  Function: With CysN forms the ATP sulfurylase (ATPS) that catalyzes the adenylation of sulfate producing adenosine 5'-phosphosulfate (APS) and diphosphate, the first enzymatic step in sulfur assimilation pathway. APS synthesis involves the formation of a high-energy phosphoric-sulfuric acid anhydride bond driven by GTP hydrolysis by CysN coupled to ATP hydrolysis by CysD.
  Evidence for the pathway: by sequence model
Step 1 of 3: Sulfate adenylyltransferase subunit 1, gene cysN (Mpop_2190), UniProt B1Z7C0, EC 2.7.7.4
  sulfate + ATP + H(+) = adenosine 5'-phosphosulfate + diphosphate [RHEA:18133]
  Evidence for the pathway: by sequence model

Sub-pathway: hydrogen sulfide from sulfite (NADPH route)
Step 1 of 1: Sulfite reductase [NADPH] hemoprotein beta-component, gene cysI (Mpop_2195), UniProt B1Z7C5, EC 1.8.1.2
  hydrogen sulfide + 3 NADP(+) + 3 H2O = sulfite + 3 NADPH + 4 H(+) [RHEA:13801]
  Cofactors: siroheme, [4Fe-4S] cluster
  Function: Component of the sulfite reductase complex that catalyzes the 6-electron reduction of sulfite to sulfide. This is one of several activities required for the biosynthesis of L-cysteine from sulfate.
  Evidence for the pathway: by sequence model
